Organism: Mus musculus
Source: miRTarBase
Content: experimentally tested microRNA to target interactions; genes are those of the organism named

Weak evidence from HITS-CLIP, PMID 21258322 (323):
2810021J22Rik, 6030458C11Rik, 9330159F19Rik, Abi2, Acer1, Aco1, Afap1, Ajuba, Akap5, Akap8, Angptl7, Ap3s2, Aptx, Aqp7, Arhgef39, Arvcf, Atf7, Bace1, Bach2, Bbs1, Birc5, Bloc1s3, Bpnt1, Brat1, Bysl,
C2cd2l, Ca8, Cass4, Cbfa2t2, Cbln3, Ccdc127, Ccdc157, Cd93, Cdc14b, Cdnf, Cdr2l, Cds2, Cep97, Cercam, Chrna1, Cnih4, Commd7, Commd8, Coq3, Cracr2b, Cst6, Ctps2, Cwc25, Cyb5d2, Cyld,
D17H6S53E, Dars2, Dcun1d3, Ddhd2, Ddx19b, Depdc5, Dhx37, Dll3, Dnase2a, Dph7, Dqx1, Dynll1, Dzip1l, Ebna1bp2, Edaradd, Efr3b, Eif4g2, Elovl7, Epb42, Ercc6, Exosc4, Fadd, Fam161b, Fam227a, Fbxl17,
Fbxo43, Fitm2, Foxk1, Fut4, Fzd7, Gaa, Gal3st3, Gas2l3, Gata5, Gdf3, Gdpgp1, Gfpt1, Ggps1, Gipc1, Git2, Gje1, Gls, Glt8d1, Gm14137, Gm5113, Gm7616, Gng2, Gngt1, Gnl3l, Gpalpp1,
Gpcpd1, Gpr157, Gpr68, Gtpbp3, H2-T24, Helb, Hnrnpab, Hnrnpc, Iba57, Ift46, Ift56, Igfbpl1, Ighmbp2, Ikbkg, Il1rl1, Intu, Iqcg, Isg20l2, Itsn1, Kbtbd2, Kcnj10, Kcnk6, Kif15, Kif24, Knop1,
Krt222, Ldlrad2, Lix1, Lpp, Lrp4, Lrrc39, Lrrc58, Lrrn4cl, Luc7l2, Man2a2, Map3k20, Mbd4, Mcc, Mcm5, Mdc1, Med18, Mga, Mllt11, Mmp25, Mrgprb1, Mrpl15, Mrpl17, Mrpl35, Mrpl40, Mrpl45,
Mylk4, Mzt1, N4bp2l2, Nanog, Ncan, Ncbp3, Nfat5, Nkiras1, Nmrk2, Noc3l, Nploc4, Nrcam, Ntf5, Nucleolin, Nudt5, Olr1, Onecut3, Ooep, Orc4, Osbpl8, Ostf1, P2rx7, P2ry4, Paqr5, Paxip1,
Pcdhb13, Pclaf, Pctp, Pde4c, Pdxk, Pex13, Pfkl, Pigm, Pigv, Pik3c2b, Pin1, Plekhh1, Plin3, Pnoc, Pnpla3, Pofut1, Polr3gl, Ppfia3, Ppih, Ppm1k, Prpf4, Prr23a3, Psmb11, Ptpn2, Rab11b,
Rac2, Ranbp17, Ranbp3l, Rasal2, Rasl12, Rbak, Rbm11, Rbm34, Rbm41, Rbms2, Rdh13, Rfxank, Riok3, Rmi2, Rnd1, Rpl31, Rragd, Rrp1b, Rsad1, Saysd1, Scd4, Scn2b, Sco1, Sec22c, Sec23ip,
Sema4b, Senp5, Sgk3, Sgms2, Sgo2a, Siral2, Slc12a8, Slc15a1, Slc25a27, Slc25a51, Slc27a1, Slc28a3, Slc2a4, Slc35d2, Slc35e1, Slc35e2, Slc38a6, Slc39a1, Slc6a20b, Slc7a14, Smco1, Smpd4, Smtnl2, Snhg11, Soat1,
Sod2, Sox7, Spib, Srxn1, Stat1, Stk11ip, Ston2, Strbp, Stxbp5l, Supt7l, Syt15, Tapbp, Tars2, Tbl1xr1, Tbx20, Tceal8, Tcf25, Teddm1b, Tfcp2, Thap2, Thoc6, Tigd3, Tiprl, Tle2, Tln2,
Tmem263, Tmem69, Tmx4, Tnfaip6, Tnfsf10, Tor1aip2, Tox4, Tpmt, Trim27, Trim36, Trmt10a, Trub1, Tspyl1, Ttc5, Ttyh1, Tubb5, Tyr, Ubac1, Ube2j2, Ube2v2, Uevld, Ufd1, Utp23, Vamp3, Vav1,
Vsig10, Vwa7, Wdr25, Xpo7, Xrcc2, Zbtb8a, Zdhhc3, Zfp113, Zfp317, Zfp322a, Zfp329, Zfp37, Zfp385c, Zfp446, Zfp459, Zfp558, Zfp689, Zfp697, Zfp799, Zfp830, Zfp874b, Zfp882, Zfp933

Weak evidence from HITS-CLIP, PMID 23142080 (7):
- Zfp780b (zinc finger protein 780B)
- A4galt (alpha 1,4-galactosyltransferase)
- Creb1 (cAMP responsive element binding protein 1)
- Hnf1a (HNF1 homeobox A)
- Dzank1 (double zinc ribbon and ankyrin repeat domains 1)
- Vezt (vezatin, adherens junctions transmembrane protein)
- Csnk1g1 (casein kinase 1, gamma 1)

Weak evidence from HITS-CLIP, PMID 23597149 (4):
Airim Nucks1 Rad1 Atad2

Weak evidence from HITS-CLIP, PMID 25083871 (28):
- Rps3 (ribosomal protein S3)
- Rchy1 (ring finger and CHY zinc finger domain containing 1)
- Ctsa (cathepsin A)
- Hmgb2 (high mobility group box 2)
- A130010J15Rik (RIKEN cDNA A130010J15 gene)
- Xpo1 (exportin 1)
- Eno2 (enolase 2, gamma neuronal)
- Pfas (phosphoribosylformylglycinamidine synthase (FGAR amidotransferase))
- Tnfrsf10b (tumor necrosis factor receptor superfamily, member 10b)
- Slc8b1 (solute carrier family 8 (sodium/lithium/calcium exchanger), member B1)
- Tcof1 (treacle ribosome biogenesis factor 1)
- Usp45 (ubiquitin specific petidase 45)
- Ca9 (carbonic anhydrase 9)
- Slc3a2 (solute carrier family 3 (activators of dibasic and neutral amino acid transport), member 2)
- Slc9d1 (solute carrier family 9 member D1)
- Zc3hav1l (zinc finger CCCH-type, antiviral 1-like)
- Elf1 (E74 like ETS transcription factor 1)
- Nxnl1 (nucleoredoxin-like 1)
- Arhgap19 (Rho GTPase activating protein 19)
- Apod (apolipoprotein D)
- Spg21 (SPG21, maspardin)
- Kl (klotho)
- Galntl6 (UDP-N-acetyl-alpha-D-galactosamine:polypeptide N-acetylgalactosaminyltransferase-like 6)
- Ube2n (ubiquitin-conjugating enzyme E2N)
- Sema3e (sema domain, immunoglobulin domain (Ig), short basic domain, secreted, (semaphorin) 3E)
- Mtpn (myotrophin)
- Zfp422 (zinc finger protein 422)
- Irgm2 (immunity-related GTPase family M member 2)

microRNA: mmu-miR-3089-5p
